Vamp2, vesicle-associated membrane protein 2 (Mus musculus)

Lipid-related gene in the LIPID MAPS Proteome Database (LMP001494). Gene ID 22318. UniProt P63044.

Synonyms: Syb-2; Syb2; sybII
Alternate names: vesicle-associated membrane protein 2; VAMP-2; synaptobrevin-2; synaptobrevin II; vesicle-associated membrane 2
Map Location: 11 B3 11
Function: Involved in the targeting and/or fusion of transport vesicles to their target membrane. {ECO:0000269 PubMed:9430681}.
Similarity: Belongs to the synaptobrevin family. {ECO:0000305}.
Similarity: Contains 1 v-SNARE coiled-coil homology domain. {ECO:0000255 PROSITE-ProRule:PRU00290}.
Subcellular Location: Cytoplasmic vesicle, secretory vesicle, synaptic vesicle membrane; Single-pass type IV membrane protein. Cell junction, synapse, synaptosome. Note=Neuronal synaptic vesicles.
Subunit: Part of the SNARE core complex containing SNAP25, VAMP2 and STX1A. This complex binds to CPLX1. Interacts with VAPA and VAPB (By similarity). Interacts with BVES and STX4. {ECO:0000250, ECO:0000269 PubMed:17548353, ECO:0000269 PubMed:20057356}.
KEGG pathways: Insulin secretion; Salivary secretion; Synaptic vesicle cycle; Vasopressin-regulated water reabsorption
GO function: calcium-dependent protein binding (ISS); calmodulin binding (IDA); phospholipid binding (IDA); SNARE binding (IDA); syntaxin-1 binding (ISO); syntaxin binding (IPI)
GO process: calcium ion-dependent exocytosis (IDA); cellular response to insulin stimulus (IDA); Golgi to plasma membrane protein transport (IMP); long-term synaptic potentiation (IMP); membrane fusion (IMP); positive regulation of intracellular protein transport (IMP); protein complex assembly (IEA); regulation of calcium ion-dependent exocytosis (TAS); regulation of exocytosis (IDA); regulation of vesicle-mediated transport (IMP); response to glucose (IEA); synaptic vesicle exocytosis (IMP)
GO component: cell junction (IEA); cytoplasmic vesicle (IDA); cytoplasmic vesicle membrane (TAS); integral component of membrane (IEA); membrane (ISO); neuron projection (IEA); perinuclear region of cytoplasm (IDA); plasma membrane (IDA); secretory granule (IDA); secretory granule membrane (TAS); SNARE complex (ISS); synapse (IDA); synaptic vesicle (IDA); synaptic vesicle membrane (IDA); synaptobrevin 2-SNAP-25-syntaxin-1a complex (IDA); synaptobrevin 2-SNAP-25-syntaxin-1a-complexin I complex (ISO); synaptobrevin 2-SNAP-25-syntaxin-1a-complexin II complex (IEA); trans-Golgi network (IDA); zymogen granule membrane (IDA)
Domains: Synaptobrevin; Synaptobrevin/Vesicle-associated membrane protein